alpha-Dimorphecolic acid
Organism: Homo sapiens

Receptors in cell-cell communication lists:
1. GPR132 (Probable G protein-coupled receptor 132): listed by MetaLinksDB; metabolite activation
2. PPARG (Peroxisome proliferator-activated receptor gamma): listed by MetaLinksDB; metabolite binding; score 979; metabolite inhibition
3. RXRA (Retinoic acid receptor RXR-alpha): listed by MetaLinksDB; metabolite binding; score 900